Pathway figure: Insight Into Nicotinamide Adenine Dinucleotide Homeostasis as a Targetable Metabolic Pathway in Colorectal Cancer
Paper: Insight Into Nicotinamide Adenine Dinucleotide Homeostasis as a Targetable Metabolic Pathway in Colorectal Cancer. Giorgia Colombo, et al. Front Pharmacol. 2021;12:758320. PMC8645963, F1
Text mining of the figure suggests these Homo sapiens genes: NADK, G6PD, IDH1, IDH2, ME3, ME1, ME2

Caption: Drugs or molecules that have been postulated as effective in CRC and that target NAD routes. NAMPT: nicotinamide phosphoribosyltransferase, NAPRT: nicotinic acid phosphoribosyltransferase, NMNAT: nicotinamide mononucleotide adenylyltrasnferase, NADSYN: NAD synthetase, PARP: Poly-ADP ribose polymerase, ALDHs: aldehyde dehydrogenase. Created with BioRender.com.
